Regulated operon: yydFGHIJ
Species: Bacillus subtilis 168
Database: DBTBS 4.1

Genes; Synonyms; Direction; Genome position; function, COG ID and conserved groups, where given
yydF; -; 4127498..4127647
yydG; -; 4126481..4127440; COG0535R
yydH; -; 4125742..4126500
yydI; -; 4124963..4125592; COG1120PH
yydJ; -; 4124220..4124942
Operon evidence: Northern blotting
Reference: BSORF
Comments:
Binding factor
Regulation; Location; Absolute position; Binding seq.(cis-element); Experimental evidence
SigA; Promoter; -50:+10; 4127663..4127722; TTTAGGTACAATATATTGACATGTATTGAATGATATAGAATAATTGGTTTATATTAGAAA
Butcher BG, et al. (2007): 5' RACE PCR
Rok; Negative; ND; ND; ND
Albano M, et al. (2005): RG AR DB GS
Terminator sequence; Absolute position; Position from stop codon; Free energy [kcal/mol]
Downstream of
AGGGAGCTACTTCACAATGAAGTAGCTTTTTATGTGCACCT >>>>>>>>> <<<<<<<<<
yydJ
